An enzyme class
Reactions measured:
- Glyoxylate + L-Kynurenine <-> Glycine + 4-(2-Aminophenyl)-2,4-dioxobutanoate
- Glyoxylate + 3-Hydroxy-L-kynurenine <-> H2O + Glycine + Xanthurenic acid

EC 2.6.1.63, kynurenine---glyoxylate transaminase (SABIO-RK enzyme)
Other names: L-kynurenine:glyoxylate aminotransferase (cyclizing); kynurenine-glyoxylate aminotransferase
Class: Transferases > Transferring nitrogenous groups > Transaminases (aminotransferases)